Pathway figure: Cellular action of FSH and FSHR through the classical cyclic AMP/protein kinase A signalling pathway
Paper: The N680S variant in the follicle-stimulating hormone receptor gene identifies hyperresponders to controlled ovarian stimulation. Hannah A. Nenonen, et al. Pharmacogenet Genomics. 2019 Jul;29(5):114-120. PMC6587209, Fig. 1
Automatic matches of the figure's words to Homo sapiens gene names (unchecked): CYP19A1, CREB3, FSHB, FSHR, CREM, CREB3L4, CREB1, CGA, CREB3L2, CREB3L3, CREB3L1, ATF2, PRKACA, PRKACB, PRKACG, CREB5, PRKAR1A, ATF1, PRKAR2B, PRKAR1B, PRKAR2A

Caption: Cellular action of FSH and FSHR through the classical cyclic AMP/protein kinase A signalling pathway. FSH, follicle-stimulating hormone; FSHR, follicle-stimulating hormone receptor; CREB, 3′,5′-cyclic AMP (cAMP) response element-binding (protein); PKA, protein kinase A.
